EC 2.1.1.184: 23S rRNA (adenine2085-N6)-dimethyltransferase (BRENDA) (part 2 of 2)

Function:
- physiological function (ErmC is a methyltransferase that confers resistance to the macrolide-lincosamide-streptogramin B group of antibiotics by catalyzing the methylation of 23S rRNA at a specific adenine residue (A2085 in Bacillus subtilis)); Bacillus subtilis [Zhong 1995]
- physiological function (transfers methyl groups from S-adenosyl-l-methionine to atom N6 of an adenine base within the peptidyltransferase loop of 23S rRNA, thus conferring antibiotic resistance against a number of macrolide antibiotics); Bacillus subtilis [Schluckebier 1999]
- physiological function the enzyme confers resistance to macrolide-lincosamide-streptogramin B antibiotics; Bacillus subtilis [Kadam 1989]

Expression:
- direct autoregulatory mechanism operating at the posttranscriptional level and independently of the ermC methylase-mediated methylation of ribosomes. A translational repression model is suggested in which the ermC methyltransferase binds to its own mRNA, at a region that resembles the methylation target site on 23S rRNA; Bacillus subtilis [Denoya 1986]
- induction is due to a posttranscriptional mechanism in which the inducer activates translation of methylase mRNA by binding to unmethylated (erythromycin-sensitive) ribosomes and stalling them in the leader region. Pseudomonic acid A can also induce methylase synthesis. Isoleucine starvation has a similar effect on ribosomes translating the ermC leader region to cause induction of methylase synthesis. Requirement for ribosome stalling and destabilization of a stem-loop structure and demonstration that stalling can occur without macrolide-bound ribosomes additional information; Bacillus subtilis [Kadam 1989]

Localisation:
- soluble; Escherichia coli [Gul 2014]

Variants:
- With the aim of identification of essential protein-RNA interactions, charged side chains on the predicted target-binding surface of ErmC' are replaced systematically with alanine and the function of the single- and multiple-site mutants is studied in vitro and in vivo. kcat/Km for S-adenosyl-L-methionine is 21% of the wild-type value. kcat/Km for RNA is 17% of wild-type value; Bacillus subtilis [Maravic 2003b]
- to validate the structure-based predictions of presumably essential residues in the catalytic pocket of ErmC', site-directed mutagenesis is carried out and the function of the mutants is studied in vitro and in vivo; Bacillus subtilis [Maravic 2003a]
- E128A (kcat/KM for S-adenosyl-L-methionine is 46% of wild type value. kcat/KM for RNA is 59% of wild type value. No difference in generating erythromycin resistance when compared to the wild-type enzyme); Bacillus subtilis [Maravic 2003a]
- E202A (mutant of a residues positioned on the surface of the small domain, does not display substantial defects in activity compared with the wild-type enzyme. kcat/Km for S-adenosyl-L-methionine is 32% of the wild-type value. kcat/Km for RNA is 40% of wild-type value); Bacillus subtilis [Maravic 2003b]
- F163A (kcat/KM for S-adenosyl-L-methionine is 67% of wild type value. kcat/KM for RNA is 28% of wild type value. Mutant enzyme still mediates erythromycin resistance, although at reduced level); Bacillus subtilis [Maravic 2003a]
- K133A (decreased ability in rendering DH5alpha cells resistant to erythromycin, suggesting that this amino acid is not absolutely indispensable for the ErmC' activity, but might be involved in important RNA-protein interactions. No change in affinity towards the RNA substrate. kcat/Km for S-adenosyl-L-methionine is% of the wild-type value. kcat/Km for RNA is 27% of wild-type value. kcat/Km for S-adenosyl-L-methionine is 13% of the wild-type value. kcat/Km for RNA is% of wild-type value); Bacillus subtilis [Maravic 2003b]
- K166A (kcat/KM for S-adenosyl-L-methionine is 74% of wild type value. kcat/KM for RNA is 58% of wild type value. Little difference in generating erythromycin resistance when compared to the wild-type enzyme); Bacillus subtilis [Maravic 2003a]
- K168A (kcat/KM for S-adenosyl-L-methionine is 59% of wild type value. kcat/KM for RNA is 70% of wild type value. No difference in generating erythromycin resistance when compared to the wild-type enzyme); Bacillus subtilis [Maravic 2003a]
- K197A (mutant of a residues positioned on the surface of the small domain, does not display substantial defects in activity compared with the wild-type enzyme. kcat/Km for S-adenosyl-L-methionine is 67% of the wild-type value. kcat/Km for RNA is 50% of wild-type value); Bacillus subtilis [Maravic 2003b]
- K197A/N200A/E202A/K204A/K205A (the five mutations together do not show a visible cumulative effect on the ErmC' activity in vivo); Bacillus subtilis [Maravic 2003b]
- K204A (mutant of a residues positioned on the surface of the small domain, does not display substantial defects in activity compared with the wild-type enzyme. kcat/Km for S-adenosyl-L-methionine is 73% of the wild-type value. kcat/Km for RNA is 89% of wild-type value); Bacillus subtilis [Maravic 2003b]
- K205A (mutant of a residues positioned on the surface of the small domain, does not display substantial defects in activity compared with the wild-type enzyme. kcat/Km for S-adenosyl-L-methionine is 63% of the wild-type value. kcat/Km for RNA is 92% of wild-type value); Bacillus subtilis [Maravic 2003b]
- K209A (mutant of a residues positioned on the surface of the small domain, does not display substantial defects in activity compared with the wild-type enzyme. kcat/Km for S-adenosyl-L-methionine is 72% of the wild-type value. kcat/Km for RNA is 73% of wild-type value); Bacillus subtilis [Maravic 2003b]
- M196A (mutant of a residues positioned on the surface of the small domain, does not display substantial defects in activity compared with the wild-type enzyme. kcat/Km for S-adenosyl-L-methionine is 42% of the wild-type value. kcat/Km for RNA is 56% of wild-type value); Bacillus subtilis [Maravic 2003b]
- N101A (kcat/KM for S-adenosyl-L-methionine is 10% of wild type value. kcat/KM for RNA is 11% of wild type value. Mutant enzyme is totally unable to render DH5alpha cells resistant to erythromycin); Bacillus subtilis [Maravic 2003a]
- N11A (kcat/KM for S-adenosyl-L-methionine is 32% of wild type value. kcat/KM for RNA is 33% of wild type value. Little difference in generating erythromycin resistance when compared to the wild-type enzyme); Bacillus subtilis [Maravic 2003a]
- N192A (mutant of a residues positioned on the surface of the small domain, does not display substantial defects in activity compared with the wild-type enzyme. kcat/Km for S-adenosyl-L-methionine is 73% of the wild-type value. kcat/Km for RNA is 74% of wild-type value); Bacillus subtilis [Maravic 2003b]
- N200A (mutant of a residues positioned on the surface of the small domain, does not display substantial defects in activity compared with the wild-type enzyme. kcat/Km for S-adenosyl-L-methionine is 42% of the wild-type value. kcat/Km for RNA is 54% of wild-type value); Bacillus subtilis [Maravic 2003b]
- P165A (kcat/KM for S-adenosyl-L-methionine is 4% of wild type value. kcat/KM for RNA is 4% of wild type value. Mutant enzyme still mediates erythromycin resistance, although at reduced level); Bacillus subtilis [Maravic 2003a]
- R112A (decreased ability in rendering DH5alpha cells resistant to erythromycin, suggesting that this amino acid is not absolutely indispensable for the ErmC' activity, but might be involved in important RNA-protein interactions. kcat/Km for S-adenosyl-L-methionine is 12% of the wild-type value. kcat/Km for RNA is 7% of wild-type value); Bacillus subtilis [Maravic 2003b]
- R112D (decreased ability in rendering DH5alpha cells resistant to erythromycin. The R112D mutant shows a more pronounced decrease in RNA-binding affinity compared with R112A. kcat/Km for S-adenosyl-L-methionine is 5% of the wild-type value. kcat/Km for RNA is 2% of wild-type value); Bacillus subtilis [Maravic 2003b]
- R134A (mutant exhibits the most severe effect on the ErmC' ability to generate erythromycin resistance, this mutant has completely lost the activity in vivo. kcat/Km for S-adenosyl-L-methionine is 3% of the wild-type value. kcat/Km for RNA is 1% of wild-type value); Bacillus subtilis [Maravic 2003b]
- R140A (decreased ability in rendering DH5alpha cells resistant to erythromycin, suggesting that this amino acid is not absolutely indispensable for the ErmC' activity, but might be involved in important RNA-protein interactions. kcat/Km for S-adenosyl-L-methionine is 1% of the wild-type value. kcat/Km for RNA is 3% of wild-type value); Bacillus subtilis [Maravic 2003b]
- T108A (decreased ability in rendering DH5alpha cells resistant to erythromycin, suggesting that this amino acid is not absolutely indispensable for the ErmC' activity, but might be involved in important RNA-protein interactions. kcat/Km for S-adenosyl-L-methionine is 4% of the wild-type value. kcat/Km for RNA is 3% of wild-type value); Bacillus subtilis [Maravic 2003b]
- Y104A (mutant enzyme is totally unable to render DH5alpha cells resistant to erythromycin); Bacillus subtilis [Maravic 2003a]

pH optimum:
- 7.5 (assay at); Bacillus subtilis [Denoya 1987, Maravic 2003a, Feder 2008, Zhong 1995, Schluckebier 1999, Maravic 2003b]

pH range:
- 7.5 (assay at); Bacillus subtilis [Denoya 1989]

Temperature optimum:
- 25 °C (assay at); Bacillus subtilis [Maravic 2003a, Feder 2008, Maravic 2003b]
- 37 °C (assay at); Bacillus subtilis [Denoya 1987, Denoya 1989, Zhong 1995]

Crystal structure:
- crystallized by the hanging drop vapor diffusion method. Structure of the apo-enzyme at 2.2 A resolution. The crystal structures of ErmC' and of its complexes with the cofactor S-adenosyl-L-methionine, the reaction product S-adenosyl-L-homocysteine and the methyltransferase inhibitor sinefungin, respectively, show that the enzyme undergoes small conformational changes upon ligand binding; Bacillus subtilis [Schluckebier 1999]
- crystals of ErmC' are obtained by the hanging-drop vapor diffusion method. Crystal structure of ErmC' (a naturally occurring variant of ErmC) determined at 3.0 A resolution by multiple anomalous diffraction phasing methods. The structure consists of a conserved alpha/beta amino-terminal domain which binds the cofactor S-adenosyl-L-methionine, followed by a smaller, alpha-helical RNA-recognition domain; Bacillus subtilis [Bussiere 1998]
- the crystal structure of ErmC methyltransferase is used as a target for structure-based virtual screening of a database composed of 58679 lead-like compounds. Analysis of docking models of the identified inhibitors suggests a novel strategy to develop potent and clinically useful inhibitors; Bacillus subtilis [Feder 2008]

Cloning:
- expressed in Escherichia coli BW25113B cells fused to green fluorescent protein; Escherichia coli [Gul 2014]
- expressed to a high level in Escherichia coli; Bacillus subtilis [Zhong 1995]
- expression in Escherichia coli; Bacillus subtilis [Maravic 2003a, Maravic 2003b]
- the expression of ErmC' by translational coupling to kdsB, under the control of the T7lac promoter. The pTERM31 plasmid is transformed into Escherichia coli strain BL219(DE3)/pLysS; Bacillus subtilis [Bussiere 1998]

Purification:
- recombinant enzyme; Bacillus subtilis [Maravic 2003a, Zhong 1995, Maravic 2003b]

Application:
- medicine (ErmC' catalyzes S-adenosyl-L-methionine-dependent modification of a specific adenine residue in bacterial 23S rRNA, thereby conferring resistance to clinically important macrolide, lincosamide, and streptogramin B antibiotics. The crystal structure of ErmC methyltransferase is used as a target for structure-based virtual screening of a database composed of 58679 lead-like compounds. Among 77 compounds selected for experimental validation (63 predicted to bind to the catalytic pocket and 14 compounds predicted to bind to the putative RNA bindingsite), several novel inhibitors are found that decrease the minimal inhibitory concentration of a macrolide antibiotic erythromycin toward an Escherichia coli strain that constitutively expresses ErmC'. Analysis of docking models of the identified inhibitors suggests a novel strategy to develop potent and clinically useful inhibitors); Bacillus subtilis [Feder 2008]
- medicine (the Erm family of adenine-N6 methyltransferases is responsible for the development of resistance to macrolide-lincosamide-streptogramin B antibiotics through the methylation of 23S ribosomal RNA. Hence, these proteins are important potential drug targets); Bacillus subtilis [Maravic 2003b]

Names used:
- 23S ribosomal RNA adenine N-6 methyltransferase; Escherichia coli [Gul 2014]
- ErmC; Escherichia coli [Gul 2014]
- ermC 23 S rRNA methyltransferase; Bacillus subtilis [Denoya 1989]
- ErmC 23S rRNA methyltransferase; Bacillus subtilis [Denoya 1986]
- ermC methylase; Bacillus subtilis [Denoya 1989]
- ErmC methyltransferase; Bacillus subtilis [Feder 2008]
- ErmC'; Bacillus subtilis [Maravic 2003a, Feder 2008]
- ErmC' (a naturally occuring variant of ErmC); Bacillus subtilis [Bussiere 1998]
- ErmC' methyltransferase; Bacillus subtilis [Su 1990, Zhong 1995]
- ErmC' MTase; Bacillus subtilis [Feder 2008]
- erythromycin resistance protein; Escherichia coli [Gul 2014]
- rRNA methyltransferase ErmC'; Bacillus subtilis [Schluckebier 1999]
- rRNA:m6A methyltransferase ErmC'; Bacillus subtilis [Maravic 2003a]

References:
[Denoya 1987] Denoya, C.; Dubnau, D. Site and substrate specificity of the ermC 23S rRNA methyltransferase (1987), J. Bacteriol., 169, 3857-3860.
[Denoya 1989] Denoya, C.; Dubnau, D. Mono- and dimethylating activities and kinetic studies of the ermC 23 S rRNA methyltransferase (1989), J. Biol. Chem., 264, 2615-2624.
[Bussiere 1998] Bussiere, D.E.; Muchmore, S.W.; Dealwis, C.G.; Schluckebier, G.; Nienaber, V.L.; Edalji, R.P.; Walter, K.A.; Ladror, U.S.; Holzman, T.F.; Abad-Zapatero, C. Crystal structure of ErmC', an rRNA methyltransferase which mediates antibiotic resistance in bacteria (1998), Biochemistry, 37, 7103-7112.
[Maravic 2003a] Maravic, G.; Feder, M.; Pongor, S.; Flogel, M.; Bujnicki, J.M. Mutational analysis defines the roles of conserved amino acid residues in the predicted catalytic pocket of the rRNA:m6A methyltransferase ErmC' (2003), J. Mol. Biol., 332, 99-109.
[Su 1990] Su, S.L. Dubnau, D.: Binding of Bacillus subtilis ermC' methyltransferase to 23S rRNA (1990), Biochemistry, 29, 6033-6042.
[Feder 2008] Feder, M.; Purta, E.; Koscinski, L.; Ebrilo, S.; Vlahovicek, G.; Bujnicki, J. Virtual screening and experimental verification to identify potential inhibitors of the ErmC methyltransferase responsible for bacterial resistance against macrolide antibiotics (2008), ChemMedChem, 3, 316-322.
[Denoya 1986] Denoya, C.D.; Bechhofer, D.H.; Dubnau, D. Translational autoregulation of ermC 23S rRNA methyltransferase expression in Bacillus subtilis (1986), J. Bacteriol., 168, 1133-1141.
[Kadam 1989] Kadam, S.K. Induction of ermC methylase in the absence of macrolide antibiotics and by pseudomonic acid A (1989), J. Bacteriol., 171, 4518-4520.
[Zhong 1995] Zhong, P.; Pratt, S.D.; Edalji, R.P.; Walter, K.A.; Holzman, T.F.; Shivakumar, A.G.; Katz, L. Substrate requirements for ErmC' methyltransferase activity (1995), J. Bacteriol., 177, 4327-4332.
[Schluckebier 1999] Schluckebier, G.; Zhong, P.; Stewart, K.D. Kavanaugh, T.J.; Abad-Zapatero, C.: The 2.2 A structure of the rRNA methyltransferase ErmC' and its complexes with cofactor and cofactor analogs: implications for the reaction mechanism (1999), J. Mol. Biol., 289, 277-291.
[Maravic 2003b] Maravic, G.; Bujnicki, J.M.; Feder, M.; Pongor, S.; Flögel, M. Alanine-scanning mutagenesis of the predicted rRNA-binding domain of ErmC' redefines the substrate-binding site and suggests a model for protein-RNA interactions (2003), Nucleic Acids Res., 31, 4941-4949.
[Gul 2014] Gul, N.; Linares, D.M.; Ho, F.Y.; Poolman, B. Evolved Escherichia coli strains for amplified, functional expression of membrane proteins (2014), J. Mol. Biol., 426, 136-149.